Organism: Sus scrofa
Source: PhosphoSitePlus regulatory sites

Modified sites with a known effect (1):
- S869 phosphorylation: SHMIHNRsKINLQDL | process: signaling pathway regulation | note: simvastatin-induced signaling for the closure of K-ATP channel | PMID 23799098

Protein: HMGCR (3-hydroxy-3-methylglutaryl-CoA reductase)
Protein type: EC 1.1.1.34; Endoplasmic reticulum; Membrane protein, integral; Membrane protein, multi-pass; Motility/polarity/chemotaxis; Oxidoreductase; Secondary Metabolites Metabolism - terpenoid backbone biosynthesis
UniProt: Q1W675
